2,3-dihydroquinolin-4(1H)-one
Homo sapiens, Comparative Toxicogenomics Database, MeSH C545227

2,3-dihydroquinolin-4(1H)-one analog results in decreased expression of mRNA:
- CASP9, GRB2, MAPK1, MAPK11, MAPK13, MAPK14, MAPK3 (PMID 32109484)

2,3-dihydroquinolin-4(1H)-one analog results in increased activity of protein:
- CASP3, CASP8, CASP9 (PMID 32109484)

2,3-dihydroquinolin-4(1H)-one analog results in increased expression of mRNA:
- CASP3, CASP8 (PMID 32109484)

2,3-dihydroquinolin-4(1H)-one analog results in increased expression of protein:
- FAS (PMID 32109484)

2,3-dihydroquinolin-4(1H)-one analog results in increased phosphorylation of protein:
- H2AX (PMID 32109484)

2,3-dihydroquinolin-4(1H)-one analog results in increased expression of protein modified form:
- PARP1 (PMID 32109484)

Effects on cell and tissue processes:
- 2,3-dihydroquinolin-4(1H)-one analog results in increased negative regulation of cell population proliferation, in HL-60 Cells (PMID 32109484)
- 2,3-dihydroquinolin-4(1H)-one analog results in increased negative regulation of cellular metabolic process, in HL-60 Cells (PMID 32109484)
- 2,3-dihydroquinolin-4(1H)-one analog results in increased negative regulation of MAPK cascade, in HL-60 Cells (PMID 32109484)
- 2,3-dihydroquinolin-4(1H)-one analog results in increased negative regulation of mitochondrial membrane potential, in HL-60 Cells (PMID 32109484)
- 2,3-dihydroquinolin-4(1H)-one analog results in increased negative regulation of mitotic cell cycle, in HL-60 Cells (PMID 32109484)
- 2,3-dihydroquinolin-4(1H)-one analog results in increased positive regulation of apoptotic DNA fragmentation, in HL-60 Cells (PMID 32109484)
- benzoylcarbonyl-aspartyl-glutamyl-valyl-aspartyl-fluoromethyl ketone inhibits the reaction [2,3-dihydroquinolin-4(1H)-one analog results in increased positive regulation of apoptotic process], in HL-60 Cells (PMID 32109484)
- benzyloxycarbonyl-isoleucyl-glutamyl-threonyl-aspartic acid fluoromethyl ketone inhibits the reaction [2,3-dihydroquinolin-4(1H)-one analog results in increased positive regulation of apoptotic process], in HL-60 Cells (PMID 32109484)
- benzyloxycarbonyl-leucyl-glutamyl-histidyl-aspartic acid fluoromethyl ketone inhibits the reaction [2,3-dihydroquinolin-4(1H)-one analog results in increased positive regulation of apoptotic process], in HL-60 Cells (PMID 32109484)
